Progesterone
Cyprinus carpio, Comparative Toxicogenomics Database, MeSH D011374

Progesterone results in increased expression of mRNA:
- BMAL1B, CLOCKA, CRY1A, CYP11A1, FSHB, GNRH2, GNRH3, HSD3B2, LHB, NR1D1, PER2 (PMID 31298479)

Progesterone affects the expression of mRNA:
- CYP19A1A (PMID 31298479)
